BATF2: innate immunity interactions
Curated in InnateDB. Organism: Homo sapiens.

- BATF2 physically associates with JUNB (physical association). coimmunoprecipitation, epithelial cell, embryonic kidney cell line, PMID 21988832